EC 4.1.1.9: malonyl-CoA decarboxylase (BRENDA) (part 5 of 7)
Reaction: malonyl-CoA = acetyl-CoA + CO2

IC50 (continued):
- 0.00039 mM for N-(4-cyanophenyl)-3-(1-methylethyl)-4-[4-[2,2,2-trifluoro-1-hydroxy-1-(trifluoromethyl)ethyl]phenyl]isoxazole-5-carboxamide; Rattus norvegicus [Patel 2007]
- 0.000394 mM for N-methyl-N-(4-[2,2,2-trifluoro-1-hydroxy-1-(trifluoromethyl)ethyl]phenyl)pyridine-4-carboxamide; Rattus norvegicus [Patel 2007]
- 0.000394 mM for N-methyl-N-[4-(2,2,2-trifluoro-1-hydroxy-1-trifluoromethylethyl)phenyl]isonicotinamide (in 10 mM phosphate buffered saline, pH 7.4, 0.05% Tween-20, 25 mM K2HPO4-KH2PO4); Homo sapiens [Cheng 2006a]
- 0.000399 mM for N-ethyl-N-(2-hydroxy-2-methylpropyl)-4-(trifluoroacetyl)benzamide; Rattus norvegicus [Wallace 2007]
- 0.00041 mM for 2-[4-(3,5-dimethylisoxazol-4-yl)phenyl]-1,1,1,3,3,3-hexafluoropropan-2-ol; Rattus norvegicus [Patel 2007]
- 0.00042 mM for 3-(1-methylethyl)-N-[(2E)-3-phenylprop-2-en-1-yl]-4-[4-[2,2,2-trifluoro-1-hydroxy-1-(trifluoromethyl)ethyl]phenyl]isoxazole-5-carboxamide; Rattus norvegicus [Patel 2007]
- 0.000421 mM for ethyl 4-[([5-[2,2,2-trifluoro-1-hydroxy-1-(trifluoromethyl)ethyl]-4,5-dihydroisoxazol-3-yl]carbonyl)amino]butanoate; Rattus norvegicus [Cheng 2006b]
- 0.00045 mM for 1,1,1,3,3,3-hexafluoro-2-(2-phenoxy-1,3-thiazol-5-yl)propan-2-ol (pH and temperature not specified in the publication); Homo sapiens [Tang 2010]
- 0.00046 mM for 2-(4-[5-amino-3-(1-methylethyl)isoxazol-4-yl]phenyl)-1,1,1,3,3,3-hexafluoropropan-2-ol; Rattus norvegicus [Patel 2007]
- 0.000463 mM for ethyl 3-[([5-[2,2,2-trifluoro-1-hydroxy-1-(trifluoromethyl)ethyl]-4,5-dihydroisoxazol-3-yl]carbonyl)amino]propanoate; Rattus norvegicus [Cheng 2006b]
- 0.000465 mM for 1,1,1,3,3,3-hexafluoro-2-(4-[5-[hydroxy(phenoxy)methyl]-2-(1-methylpropyl)-1H-imidazol-1-yl]phenyl)propan-2-ol; Rattus norvegicus [Patel 2007]
- 0.000489 mM for N-(3,3-dimethylbutyl)-N-(2-methylpropyl)-5-[2,2,2-trifluoro-1-hydroxy-1-(trifluoromethyl)ethyl]-4,5-dihydroisoxazole-3-carboxamide; Rattus norvegicus [Cheng 2006b]
- 0.000507 mM for 4-(trifluoroacetyl)-N-[3-(trifluoromethyl)phenyl]benzamide; Rattus norvegicus [Wallace 2007]
- 0.000566 mM for N-(2-phenoxyethyl)-4-(trifluoroacetyl)benzamide; Rattus norvegicus [Patel 2007, Wallace 2007]
- 0.00058 mM for N-benzyl-3-phenyl-N-[4-(2,2,2-trifluoro-1-hydroxy-1-trifluoromethylethyl)phenyl]propionamide (in 10 mM phosphate buffered saline, pH 7.4, 0.05% Tween-20, 25 mM K2HPO4-KH2PO4); Homo sapiens [Cheng 2006a]
- 0.0006 mM for 1,1,1,3,3,3-hexafluoro-2-[4-[(4-methylphenyl)sulfanyl]phenyl]propan-2-ol (pH and temperature not specified in the publication); Homo sapiens [Tang 2010]
- 0.000627 mM for (isobutyryl-[4-(2,2,2-trifluoro-1-hydroxy-1-trifluoromethylethyl)phenyl]amino)acetic acid (in 10 mM phosphate buffered saline, pH 7.4, 0.05% Tween-20, 25 mM K2HPO4-KH2PO4); Homo sapiens [Cheng 2006a]
- 0.000654 mM for N-[3,5-bis(trifluoromethyl)phenyl]-4-(trifluoroacetyl)benzamide; Rattus norvegicus [Wallace 2007]
- 0.000676 mM for N-methyl-N-(1-methylethyl)-5-[2,2,2-trifluoro-1-hydroxy-1-(trifluoromethyl)ethyl]-4,5-dihydroisoxazole-3-carboxamide; Rattus norvegicus [Cheng 2006b]
- 0.000679 mM for N-hexyl-4-(trifluoroacetyl)benzamide; Rattus norvegicus [Wallace 2007]
- 0.000773 mM for N-methyl-3-phenyl-N-[4-(2,2,2-trifluoro-1-hydroxy-1-trifluoromethylethyl)phenyl]propionamide (in 10 mM phosphate buffered saline, pH 7.4, 0.05% Tween-20, 25 mM K2HPO4-KH2PO4); Homo sapiens [Cheng 2006a]
- 0.000801 mM for N-(1-methylethyl)-5-[2,2,2-trifluoro-1-hydroxy-1-(trifluoromethyl)ethyl]-4,5-dihydroisoxazole-3-carboxamide; Rattus norvegicus [Cheng 2006b]
- 0.000814 mM for N-methyl-2-phenoxy-N-[4-[2,2,2-trifluoro-1-hydroxy-1-(trifluoromethyl)ethyl]phenyl]acetamide (in 40 mM Tris, pH 8.0); Homo sapiens [Lo 2008]
- 0.00085 mM for pyrrolidin-1-yl-[4-(2,2,2-trifluoro-1-hydroxy-1-trifluoromethylethyl)phenyl]methanone (in 10 mM phosphate buffered saline, pH 7.4, 0.05% Tween-20, 25 mM K2HPO4-KH2PO4); Homo sapiens [Cheng 2006a]
- 0.00093 mM for N-methyl-2-phenoxy-N-(4-[2,2,2-trifluoro-1-hydroxy-1-(trifluoromethyl)ethyl]phenyl)acetamide (in 10 mM phosphate buffered saline, pH 7.4, 0.05% Tween-20, 25 mM K2HPO4-KH2PO4); Homo sapiens [Cheng 2006a]
- 0.000953 mM for N-methyl-N-(2-phenoxyethyl)-4-(trifluoroacetyl)benzamide; Rattus norvegicus [Wallace 2007]
- 0.00098 mM for piperidin-1-yl-[4-(2,2,2-trifluoro-1-hydroxy-1-trifluoromethylethyl)phenyl]methanone (in 10 mM phosphate buffered saline, pH 7.4, 0.05% Tween-20, 25 mM K2HPO4-KH2PO4); Homo sapiens [Cheng 2006a]
- 0.001 mM for N-benzyl-N-methyl-4-(2,2,2-trifluoro-1-hydroxy-1-trifluoromethylethyl)benzamide (in 10 mM phosphate buffered saline, pH 7.4, 0.05% Tween-20, 25 mM K2HPO4-KH2PO4); Homo sapiens [Cheng 2006a]
- 0.001015 mM for N-methyl-N-[4-(2,2,2-trifluoro-1-hydroxy-1-trifluoromethylethyl)phenyl]nicotinamide (in 10 mM phosphate buffered saline, pH 7.4, 0.05% Tween-20, 25 mM K2HPO4-KH2PO4); Homo sapiens [Cheng 2006a]
- 0.001105 mM for N-ethyl-N-(2-methoxyethyl)-4-(trifluoroacetyl)benzamide; Rattus norvegicus [Wallace 2007]
- 0.00114 mM for morpholin-4-yl-[4-(2,2,2-trifluoro-1-hydroxy-1-trifluoromethylethyl)phenyl]methanone (in 10 mM phosphate buffered saline, pH 7.4, 0.05% Tween-20, 25 mM K2HPO4-KH2PO4); Homo sapiens [Cheng 2006a]
- 0.001147 mM for N-(2-dimethylaminoethyl)-N-[4-(2,2,2-trifluoro-1-hydroxy-1-trifluoromethylethyl)phenyl]isobutyramide (in 10 mM phosphate buffered saline, pH 7.4, 0.05% Tween-20, 25 mM K2HPO4-KH2PO4); Homo sapiens [Cheng 2006a]
- 0.001351 mM for N-(3-phenoxypropyl)-4-(trifluoroacetyl)benzamide; Rattus norvegicus [Wallace 2007]
- 0.00145 mM for N-methoxy-N-methyl-4-(2,2,2-trifluoro-1-hydroxy-1-trifluoromethylethyl)benzamide (in 10 mM phosphate buffered saline, pH 7.4, 0.05% Tween-20, 25 mM K2HPO4-KH2PO4); Homo sapiens [Cheng 2006a]
- 0.0015 mM for 2-phenoxy-N-[4-(trifluoroacetyl)phenyl]acetamide; Rattus norvegicus [Wallace 2007]
- 0.00152 mM for 2-[5-(4-bromophenyl)-3-(4-hydroxyphenyl)-4,5-dihydro-1H-pyrazol-1-yl]-1,3-thiazol-4(5H)-one (at pH 8.0 and 30°C); Homo sapiens [Jagdale 2017]
- 0.001531 mM for N-(2-methylpropyl)-4-(trifluoroacetyl)benzamide; Rattus norvegicus [Wallace 2007]
- 0.001564 mM for 1-methyl-3-phenyl-1-[4-(2,2,2-trifluoro-1-hydroxy-1-trifluoromethylethyl)phenyl]urea (in 10 mM phosphate buffered saline, pH 7.4, 0.05% Tween-20, 25 mM K2HPO4-KH2PO4); Homo sapiens [Cheng 2006a]
- 0.0016 mM for 2-[3-(4-hydroxyphenyl)-5-(thiophen-3-yl)-4,5-dihydro-1H-pyrazol-1-yl]-1,3-thiazol-4(5H)-one (at pH 8.0 and 30°C); Homo sapiens [Jagdale 2017]
- 0.001619 mM for N,N-diethyl-4-(trifluoroacetyl)benzamide; Rattus norvegicus [Wallace 2007]
- 0.001731 mM for N-(1-methylethyl)-N-phenyl-4-(trifluoroacetyl)benzamide; Rattus norvegicus [Wallace 2007]
- 0.001739 mM for N-(4-phenoxybutyl)-4-(trifluoroacetyl)benzamide; Rattus norvegicus [Wallace 2007]
- 0.001767 mM for ethyl [((5-[2,2,2-trifluoro-1-hydroxy-1-(trifluoromethyl)ethyl]-4,5-dihydroisoxazol-3-yl)carbonyl)amino]acetate; Rattus norvegicus [Cheng 2006b]
- 0.00192 mM for 2-[5-(4-nitrophenyl)-3-(4-hydroxyphenyl)-4,5-dihydro-1H-pyrazol-1-yl]-1,3-thiazol-4(5H)-one (at pH 8.0 and 30°C); Homo sapiens [Jagdale 2017]
- 0.00199 mM for N-methyl-N-phenethyl-4-(2,2,2-trifluoro-1-hydroxy-1-trifluoromethylethyl)benzamide (in 10 mM phosphate buffered saline, pH 7.4, 0.05% Tween-20, 25 mM K2HPO4-KH2PO4); Homo sapiens [Cheng 2006a]
- 0.00203 mM for 2-[3-(4-hydroxyphenyl)-5-phenyl-4,5-dihydro-1H-pyrazol-1-yl]-1,3-thiazol-4(5H)-one (at pH 8.0 and 30°C); Homo sapiens [Jagdale 2017]
- 0.002034 mM for N-(furan-2-ylmethyl)-4-(trifluoroacetyl)benzamide; Rattus norvegicus [Wallace 2007]
- 0.00204 mM for 2-[5-(2,4-dinitrophenyl)-3-(4-hydroxyphenyl)-4,5-dihydro-1H-pyrazol-1-yl]-1,3-thiazol-4(5H)-one (at pH 8.0 and 30°C); Homo sapiens [Jagdale 2017]
- 0.00223 mM for 2-[5-(furan-3-yl)-3-(4-hydroxyphenyl)-4,5-dihydro-1H-pyrazol-1-yl]-1,3-thiazol-4(5H)-one (at pH 8.0 and 30°C); Homo sapiens [Jagdale 2017]
- 0.00225 mM for 2-[3-(4-hydroxyphenyl)-5-(4-methoxy-2-nitrophenyl)-4,5-dihydro-1H-pyrazol-1-yl]-1,3-thiazol-4(5H)-one (at pH 8.0 and 30°C); Homo sapiens [Jagdale 2017]
- 0.002298 mM for N-(cyclohexylmethyl)-4-(trifluoroacetyl)benzamide; Rattus norvegicus [Wallace 2007]
- 0.00234 mM for 2-[5-(pyridin-2-yl)-3-(4-hydroxyphenyl)-4,5-dihydro-1H-pyrazol-1-yl]-1,3-thiazol-4(5H)-one (at pH 8.0 and 30°C); Homo sapiens [Jagdale 2017]
- 0.00265 mM for N-phenethyl-4-(2,2,2-trifluoro-1-hydroxy-1-trifluoromethylethyl) benzamide (in 10 mM phosphate buffered saline, pH 7.4, 0.05% Tween-20, 25 mM K2HPO4-KH2PO4); Homo sapiens [Cheng 2006a]
- 0.002753 mM for N-(3,3-dimethylbutyl)-4-(trifluoroacetyl)benzamide; Rattus norvegicus [Wallace 2007]
- 0.0028 mM for 3-(2-methylpropyl)-1-propyl-1-[4-(trifluoroacetyl)phenyl]urea; Rattus norvegicus [Wallace 2007]
- 0.00308 mM for 2-[5-(3,5-dimethoxyphenyl)-3-(4-hydroxyphenyl)-4,5-dihydro-1H-pyrazol-1-yl]-1,3-thiazol-4(5H)-one (at pH 8.0 and 30°C); Homo sapiens [Jagdale 2017]
- 0.00328 mM for 2,2,2-trifluoro-1-[4-(pyrrolidin-1-ylcarbonyl)phenyl]ethanone; Rattus norvegicus [Wallace 2007]
- 0.003361 mM for N-(1-methylethyl)-4-(trifluoroacetyl)benzamide; Rattus norvegicus [Wallace 2007]
- 0.00347 mM for 1-[5-(3,4-dichlorophenyl)-3-(4-hydroxyphenyl)-4,5-dihydro-1H-pyrazol-1-yl]ethanone (at pH 8.0 and 30°C); Homo sapiens [Jagdale 2017]
- 0.00355 mM for 2-[3-(4-hydroxyphenyl)-5-(4-methoxyphenyl)-4,5-dihydro-1H-pyrazol-1-yl]-1,3-thiazol-4(5H)-one (at pH 8.0 and 30°C); Homo sapiens [Jagdale 2017]
- 0.00365 mM for 1-[5-(2,4-difluorophenyl)-3-(4-hydroxyphenyl)-4,5-dihydro-1H-pyrazol-1-yl]ethanone (at pH 8.0 and 30°C); Homo sapiens [Jagdale 2017]
- 0.004337 mM for 3-phenyl-N-[4-(2,2,2-trifluoro-1-hydroxy-1-trifluoromethylethyl)phenyl]propionamide (in 10 mM phosphate buffered saline, pH 7.4, 0.05% Tween-20, 25 mM K2HPO4-KH2PO4); Homo sapiens [Cheng 2006a]
- 0.00442 mM for 1-[5-(4-chlorophenyl)-3-(4-hydroxyphenyl)-4,5-dihydro-1H-pyrazol-1-yl]ethanone (at pH 8.0 and 30°C); Homo sapiens [Jagdale 2017]
- 0.0045 mM for N-methyl-2-phenoxy-N-[4-(trifluoroacetyl)phenyl]acetamide; Rattus norvegicus [Wallace 2007]
- 0.0049 mM for 4-cyano-N-[4-(trifluoroacetyl)phenyl]benzamide; Rattus norvegicus [Wallace 2007]
- 0.005011 mM for N-[(2-hydroxyphenoxy)methyl]-4-(trifluoroacetyl)benzamide; Rattus norvegicus [Wallace 2007]
- 0.00545 mM for 2-methyl-N-[4-(trifluoroacetyl)phenyl]propanamide; Rattus norvegicus [Wallace 2007]
- 0.0059 mM for 1-[5-(2,4-dibromophenyl)-3-(4-hydroxyphenyl)-4,5-dihydro-1H-pyrazol-1-yl]ethanone (at pH 8.0 and 30°C); Homo sapiens [Jagdale 2017]
- 0.00633 mM for 1-[3-(4-hydroxyphenyl)-5-(thiophen-3-yl)-4,5-dihydro-1H-pyrazol-1-yl]ethanone (at pH 8.0 and 30°C); Homo sapiens [Jagdale 2017]
- 0.00658 mM for 1-[5-(2,4-dichlorophenyl)-3-(4-hydroxyphenyl)-4,5-dihydro-1H-pyrazol-1-yl]ethanone (at pH 8.0 and 30°C); Homo sapiens [Jagdale 2017]
- 0.006626 mM for 2-phenoxy-N-[4-(2,2,2-trifluoro-1-hydroxy-1-trifluoromethylethyl)phenyl]acetamide (in 10 mM phosphate buffered saline, pH 7.4, 0.05% Tween-20, 25 mM K2HPO4-KH2PO4); Homo sapiens [Cheng 2006a]
- 0.00697 mM for 1-[5-(furan-3-yl)-3-(4-hydroxyphenyl)-4,5-dihydro-1H-pyrazol-1-yl]ethanone (at pH 8.0 and 30°C); Homo sapiens [Jagdale 2017]
- 0.00765 mM for 2-[5-(2,4-dibromophenyl)-3-(4-hydroxyphenyl)-4,5-dihydro-1H-pyrazol-1-yl]-1,3-thiazol-4(5H)-one (at pH 8.0 and 30°C); Homo sapiens [Jagdale 2017]
- 0.00768 mM for 1-[5-(2,4-dimethoxyphenyl)-3-(4-hydroxyphenyl)-4,5-dihydro-1H-pyrazol-1-l]ethanone (at pH 8.0 and 30°C); Homo sapiens [Jagdale 2017]
- 0.0172 mM for N-[4-(trifluoroacetyl)phenyl]morpholine-4-carboxamide; Rattus norvegicus [Wallace 2007]
- 0.05 mM for 1-[5-(4-hydroxyphenyl)-3-(thiophen-3-yl)-4,5-dihydro-1H-pyrazol-1-yl]ethanone (IC50 above 0.05 mM, at pH 8.0 and 30°C); Homo sapiens [Jagdale 2017]
- 2.2 mM for NAD+ (in 40 mM Tris, pH 8.0); Homo sapiens [Lo 2008]
- 4.1 mM for L-malate (in 40 mM Tris, pH 8.0); Homo sapiens [Lo 2008]

KM:
- 0.0087 mM for malonyl-CoA; Homo sapiens [Lo 2008]
- 0.025 mM for N-hydroxy-L-ornithine (in 20 mM Tris, 100 mM NaCl, pH 7.2, at 25°C); Saccharopolyspora erythraea [Robbel 2011]
- 0.032 mM for malonyl-CoA; Cairina moschata [Kim 1978b]
- 0.033 mM for malonyl-CoA; Aix sponsa [Kim 1978b]
- 0.042 mM for malonyl-CoA; Rattus norvegicus [Landriscina 1971]
- 0.05 mM for malonyl-CoA; Anas platyrhynchos [Kim 1978b]
- 0.054 mM for malonyl-CoA; Rattus norvegicus [Kim 1978a]
- 0.065 mM for malonyl-CoA (in presence of 150 mM PO43-); Bos taurus [Scholte 1973]
- 0.066 mM for malonyl-CoA; Anas platyrhynchos [Kim 1978b]
- 0.068 mM for malonyl-CoA (pH 7, recombinant MCD); Rattus norvegicus [Lee 2002]
- 0.1 mM for malonyl-CoA; Anser sp., Anser domesticus, Branta leucopsis [Buckner 1976, Kim 1978b]
- 0.119 mM for malonyl-CoA (gastrocnemius after 5 min of contraction); Rattus norvegicus [Saha 2000]
- 0.143 mM for malonyl-CoA; Saccharopolyspora erythraea [Hunaiti 1984]
- 0.146 mM for malonyl-CoA (in presence of 40 mM PO43-); Bos taurus [Scholte 1973]
- 0.15 mM for malonyl-CoA; Bos taurus [Svoronos 1988]
- 0.19 mM for malonyl-CoA (gastrocnemius, relaxed); Rattus norvegicus [Saha 2000]
- 0.2 mM for malonyl-CoA; Mycobacterium tuberculosis [Kim 1979, Kolattukudy 1981]
- 0.202 mM for malonyl-CoA (in 100 mM potassium phosphate buffer (pH 8.5) and 1 mM thiophenol, at 60°C); Rattus norvegicus [Wang 2007]
- 0.33 mM for malonyl-CoA; Rattus norvegicus [Kim 1978c]
- 0.33-0.52 mM for malonyl-CoA (full-length and N-terminal truncated apo-hMCD); Homo sapiens [Zhou 2004]
- 0.47 mM for malonyl-CoA; Rhizobium leguminosarum [An 1999]
- 0.5 mM for malonyl-CoA; Rattus norvegicus [Koeppen 1974]

kcat:
- 0.038 s-1 for N-hydroxy-L-ornithine (in 20 mM Tris, 100 mM NaCl, pH 7.2, at 25°C); Saccharopolyspora erythraea [Robbel 2011]
- 13-28 s-1 for malonyl-CoA (full-length and N-terminal truncated apo-hMCD); Homo sapiens [Zhou 2004]
- 47.3 s-1 for malonyl-CoA; Homo sapiens [Lo 2008]

kcat/KM:
- 1.53 mM-1 s-1 for N-hydroxy-L-ornithine (in 20 mM Tris, 100 mM NaCl, pH 7.2, at 25°C); Saccharopolyspora erythraea [Robbel 2011]

Specific activity:
- 0.229 µmol/min/mg; Rattus norvegicus [Kim 1978c]
- 0.6 µmol/min/mg; Saccharopolyspora erythraea [Hunaiti 1984]
- 16.46 µmol/min/mg; Rattus norvegicus [Kim 1978a, Kolattukudy 1981]
- 2.396 µmol/min/mg; Mycobacterium tuberculosis [Kim 1979, Kolattukudy 1981]
- 206 µmol/min/mg; Bos taurus [Scholte 1973]
- 43.4 µmol/min/mg (pH 7, recombinant MCD); Rattus norvegicus [Lee 2002]
- 74 µmol/min/mg; Anser sp. [Buckner 1976, Kolattukudy 1981]
- 80.3 µmol/min/mg; Cairina moschata [Kim 1978b, Kolattukudy 1981]
- 83 µmol/min/mg; Aix sponsa [Kim 1978b, Kolattukudy 1981]

Function:
- catalytic domain structure and active site structure comparisons, overview; Rhodopseudomonas palustris, Agrobacterium vitis, Cupriavidus metallidurans [Froese 2013]
- catalytic domain structure and active site structure, with His-Ser/Thr dyad, comparisons, overview. The catalytic domain of MCD contains a central eight-stranded, mostly antiparallel etab sheet (beta1-beta8) that is surrounded by at least 11 alpha helices. The substrate can position its thioester carbonyl, bridging the carboxylate leaving group and CoA backbone, in the vicinity of Ser329 and His423; Homo sapiens [Froese 2013]
- evolution (the MCD catalytic domain is structurally homologous to those of the GCN5-related N-acetyltransferase superfamily, especially the curacin A polyketide synthase catalytic module, with a conserved His-Ser/Thr dyad important for catalysis); Rhodopseudomonas palustris, Homo sapiens, Agrobacterium vitis, Cupriavidus metallidurans [Froese 2013]
- malfunction (MLYCD deficiency, OMIM 248360, also known as malonic aciduria, is a rare autosomal recessively inherited inborn error of fatty acid metabolism. A patient with this enzyme deficiency shows signs of neonatal hypoglycemia, mental retardation, developmental delay and rheumatoid arthritis. The brain shows patchy, symmetrical hyperintensity of the deep white matter with periventricular white matter and subcortical arcuate fibers being spared. Protein mislocalization to the nucleus is a characteristic feature of MLYCD deficiency in the patient. Phenotype, overview. The phenotype probably involves mutations H152N and M1K); Homo sapiens [Polinati 2015]
- malfunction (decreased fat oxidation in enzyme-deficient mice results in the accumulation of lipid intermediates in peripheral tissues, but this is not associated with a worsening of age-associated insulin resistance and, conversely, improves longevity. This improvement is associated with reduced oxidative stress and reduced acetylation of the antioxidant enzyme superoxide dismutase 2 in muscle but not the liver); Mus musculus [Ussher 2016]
- malfunction (enzyme inhibition by an ultrasound-mediated injection of miRNA into the rat myocardium increases energy reserves in the left ventricle after myocardial infarction); Rattus norvegicus [Wu 2014]
- malfunction (impact of loss-of-function alleles in hereditary MCD deficiency); Homo sapiens [Froese 2013]
- malfunction (pharmacological inhibition of malonyl-CoA decarboxylase reduces the inflammatory response associated with insulin resistance. Additionally, inhibition of MCD strongly diminishes lipopolysaccharide-induced activation of palmitate oxidation and prevents lipopolysaccharide-induced collapse of total cellular antioxidant capacity and prevents increases in the level of ceramide in cardiomyocytes and macrophages while also ameliorating LPS-initiated decreases in PPAR binding. Genetic inactivation of malonyl-CoA decarboxylase protects mice against high-fat diet-induced insulin resistance); Mus musculus [Samokhvalov 2012]
- physiological function (a two week induction of the enzyme in skeletal muscle does not alter body weight or ameliorate glucose intolerance, conversely it further impairs insulin signaling in the skeletal muscle of diet-induced obese mice. Furthermore, an acute induction of the enzyme leads to a suppression of fatty acid oxidative genes suggesting a redundant and metabolite driven regulation of gene expression); Mus musculus [Rodriguez 2014]
- physiological function (malonyl-CoA decarboxylase regulates fatty acid oxidation); Mus musculus [Samokhvalov 2012]
- physiological function (malonyl-CoA is both a substrate for fatty acid synthase and an inhibitor of fatty acid oxidation acting as a metabolic switch between anabolic fatty acid synthesis and catabolic fatty acid oxidation); Homo sapiens [Zhou 2009]
- physiological function (the enzyme provides a route for disposal of malonyl-CoA from mitochondria and peroxisomes, whereas in the cytosol the malonyl-CoA pool is regulated by the balance of th enzyme and acetyl-CoA carboxylase activities); Homo sapiens [Polinati 2015]
- physiological function decarboxylation of malonyl-CoA to acetyl-CoA by malonyl-CoA decarboxylase is an essential facet in the regulation of fatty acid metabolism; Homo sapiens [Aparicio 2013]
- structural asymmetry and disulfide bridges among subunits modulate the activity of the enzyme. The molecular organization of dimer of structural heterodimers, in which the two subunits present markedly different conformations, is consistent with half-of-the-sites reactivity. Interactions extend beyond the C-terminal targeting motif. Active site structure, overview; Homo sapiens [Aparicio 2013]

Localisation:
- MCD contains mitochondrial and peroxisomal targeting sequences; Homo sapiens [Mulder 2001]
- expression of recombinant MCD in a soluble and an insoluble form, the N-terminal 38 amino acids represents a putative mitochondrial targeting sequence, the last 3 amino acid sequences, SKL, represent peroxisomal targeting ones; Rattus norvegicus [Lee 2002]
- full-length MCD contains a putative, N-terminal 39 amino acid mitochondria targeting sequence and a peroxisomal tageting sequence; Homo sapiens [Zhou 2004]
- intracellular mislocalization to the nucleus in M1K/H152N mutant patient, fluorescent immunohistochemic analysis, overview; Homo sapiens [Polinati 2015]
- subcellular distribution; Rattus norvegicus [Kerner 2002]
- cytoplasm; Rhizobium leguminosarum, Homo sapiens, Mus musculus [An 1999, Zhou 2004, Polinati 2015, Froese 2013, Rodriguez 2014]
- cytoplasm (enzyme of the uropygial gland); Anser sp. [Courchesne-Smith 1992]
- cytoplasm (mainly located in cytoplasm); Anser sp. [Kolattukudy 1981]
- cytosol; Homo sapiens, Mus musculus [Saggerson 2008, Lane 2008]
- cytosol (recombinant MCD lacking its mitochondrial and peroxisomal targeting sequences); Homo sapiens [Mulder 2001]
- microsome; Homo sapiens [Cheng 2006a]
- mitochondrial matrix (INS-1 MCD, expression most likely in, contains an N-terminal mitochondrial targeting sequence); Rattus norvegicus [Voilley 1999]
- mitochondrion; Rattus norvegicus, Homo sapiens, Mus musculus [Landriscina 1971, Kim 1978a, Dickson 1994, Saggerson 2008, Koves 2008, Polinati 2015, Froese 2013, Jagdale 2017, Ling 2016]
- mitochondrion (50% of MCD activity in heart and 65% in skeletal muscle is localized to mitochondria, while 50% and 35% is extramitochondrial); Rattus norvegicus [Kerner 2002]
- mitochondrion (a small portion is present in mitochondria); Anser sp. [Kolattukudy 1981]
- mitochondrion (enzyme from liver); Anser sp. [Courchesne-Smith 1992]
- mitochondrion (enzyme may be targeted to mitochondria in addition to, or possibly instead of, peroxisomes); Homo sapiens [Gao 1999]
- mitochondrion (intramitochondrial distribution); Rattus norvegicus [Scholte 1969]
- mitochondrion (matrix); Rattus norvegicus [Kolattukudy 1981]
- mitochondrion (matrix space); Bos taurus [Scholte 1973]
- mitochondrion (tightly bound); Rattus norvegicus [Koeppen 1974]
- multiple intracellular locations of the enzyme; Homo sapiens [Aparicio 2013]
- nucleus; Rattus norvegicus [Scholte 1969]
- peroxisome; Homo sapiens [Saggerson 2008, Polinati 2015, Aparicio 2013, Froese 2013]
- peroxisome (INS-1 MCD, expression most likely inside, the C-terminal part of enzyme ends with a peroxisomal targeting motif); Rattus norvegicus [Voilley 1999]
- peroxisome (enzyme may be targeted to peroxisomes in addition to, or possibly instead of, mitochondria); Homo sapiens [Gao 1999]
- soluble; Homo sapiens [Zhou 2004]
- soluble (recombinant MCD, expression in a soluble and an insoluble form); Rattus norvegicus [Lee 2002]

References:
[Scholte 1969] Scholte, H.R. The intracellular and intramitochondrial distribution of malonyl-CoA decarboxylase and propionyl-CoA carboxylase in rat liver (1969), Biochim. Biophys. Acta, 178, 137-141.
[Landriscina 1971] Landriscina, C.; Gnoni, G.V.; Quagliariello, E. Properties of malonyl-CoA decarboxylase and its relation with malonyl-CoA incorporation into fatty acids by rat liver mitochondria (1971), Eur. J. Biochem., 19, 573-580.
[Scholte 1973] Scholte, H.R. Liver malonyl-CoA decarboxylase (1973), Biochim. Biophys. Acta, 309, 457-465.
[Koeppen 1974] Koeppen, A.H.; Mitzen, E.J.; Ammoumi, A.A. Malonate metabolism in rat brain mitochondria (1974), Biochemistry, 13, 3589-3595.
[Buckner 1976] Buckner, J.S.; Kolattukudy, P.E.; Poulose, A.J. Purification and properties of malonyl-coenzyme A decarboxylase, a regulatory enzyme from the uropygial gland of goose (1976), Arch. Biochem. Biophys., 177, 539-551.
[Kim 1978a] Kim, Y.S.; Kolattukudy, P.E. Purification and properties of malonyl-CoA decarboxylase from rat liver mitochondria and its immunological comparison with the enzymes from rat brain, heart, and mammary gland (1978), Arch. Biochem. Biophys., 190, 234-246.
[Kim 1978b] Kim, Y.S.; Kolattukudy, P.E. Malonyl-CoA decarboxylase from the uropygial gland of waterfowl: purification, properties, immunological comparison, and role in regulating the synthesis of multimethyl-branched fatty acids (1978), Arch. Biochem. Biophys., 190, 585-597.
[Kim 1978c] Kim, Y.S.; Kolattukudy, P.E. Malonyl-CoA decarboxylase from the mammary gland of lactating rat. Purification, properties and subcellular localization (1978), Biochim. Biophys. Acta, 531, 187-196.
[Kim 1979] Kim, Y.S.; Kolattukudy, P.E.; Boos, A. Malonyl-CoA decarboxylase from Mycobacterium tuberculosis and Pseudomonas fluorescence (1979), Arch. Biochem. Biophys., 196, 543-551.
[Kolattukudy 1981] Kolattukudy, P.E.; Poulose, A.J.; Kim, Y.S. Malonyl-CoA decarboxylase from avian, mammalian, and microbial sources (1981), Methods Enzymol., 71, 150-163.
[Hunaiti 1984] Hunaiti, A.R.; Kolattukudy, P.E. Malonyl-CoA decarboxylase from Streptomyces erythreus: purification, properties, and possible role in the production of erythromycin (1984), Arch. Biochem. Biophys., 229, 426-439.
[Courchesne-Smith 1992] Courchesne-Smith, C.; Jang, S.H.; Shi, Q.; DeWille, J.; Sasaki, G.; Kolattukudy, P.E. Cytoplasmic accumulation of a normally mitochondrial malonyl decarboxylase by the use of an alternate transcription site (1992), Arch. Biochem. Biophys., 298, 576-586.
[Dickson 1994] Dickson, A.C.; McEvoy, J.A.; Koeppen, A.H. The cellular localization of malonyl-coenzyme A decarboxylase in rat brain (1994), Neurochem. Res., 19, 1271-1276.
[Svoronos 1988] Svoronos, S.; Kumar, S. Decarboxylation of malonyl-CoA by lactating bovine mammary fatty acid synthase (1988), Comp. Biochem. Physiol. B, 90, 179-185.
[Kerner 2002] Kerner, J.; Hoppel, C.L. Radiochemical malonyl-CoA decarboxylase assay: activity and subcellular distribution in heart and skeletal muscle (2002), Anal. Biochem., 306, 283-289.
[Voilley 1999] Voilley, N.; Roduit, R.; Vicaretti, R.; Bonny, C.; Waeber, G.; Dyck, J.R.B.; Lopaschuk, G.D.; Prentki, M. Cloning and expression of rat pancreatic beta-cell malonyl-CoA decarboxylase (1999), Biochem. J., 340, 213-217.
[An 1999] An, J.H.; Lee, G.Y.; Song, J.H.; Lee, D.W.; Kim, Y.S. Properties of malonyl-CoA decarboxylase from Rhizobium trifolii (1999), J. Biochem. Mol. Biol., 32, 414-418.
[Lee 2002] Lee, G.Y.; Bahk, Y.Y.; Kim, Y.S. Rat malonyl-CoA decarboxylase; cloning, expression in E. coli and its biochemical characterization (2002), J. Biochem. Mol. Biol., 35, 213-219.
[Saha 2000] Saha, A.K.; Schwarsin, A.J.; Roduit, R.; Masse, F.; Kaushik, V.; Tornheim, K.; Prentki, M.; Ruderman, N.B. Activation of malonyl-CoA decarboxylase in rat skeletal muscle by contraction and the AMP-activated protein kinase activator 5-aminoimidazole-4-carboxamide-1-beta-D-ribofuranoside (2000), J. Biol. Chem., 275, 24279-24283.
[Mulder 2001] Mulder, H.; Lu, D.; Finley IV, J.; An, J.; Cohen, J.; Antinozzi, P.A.; McGarry, J.D.; Newgard, C.B. Overexpression of a modified human malonyl-CoA decarboxylase blocks the glucose-induced increase in malonyl-CoA level but has no impact on insulin secretion in INS-1-derived (832/13) beta-cells (2001), J. Biol. Chem., 276, 6479-6484.
[Gao 1999] Gao, J.; Waber, L.; Bennett, M.J.; Gibson, K.M.; Cohen, J.C. Cloning and mutational analysis of human malonyl-coenzyme A decarboxylase (1999), J. Lipid Res., 40, 178-182.
[Zhou 2004] Zhou, D.; Yuen, P.; Chu, D.; Thon, V.; McConnell, S.; Brown, S.; Tsang, A.; Pena, M.; Russell, A.; Cheng, J.F.; Nadzan, A.M.; Barbosa, M.S.; Dyck, J.R.B.; Lopaschuk, G.D.; Yang, G. Expression, purification, and characterization of human malonyl-CoA decarboxylase (2004), Protein Expr. Purif., 34, 261-269.
[Wang 2007] Wang, X.; Stanley, W.C.; Brunengraber, H.; Kasumov, T. Assay of the activity of malonyl-coenzyme A decarboxylase by gas chromatography-mass spectrometry (2007), Anal. Biochem., 363, 169-174.
[Patel 2007] Patel, M.R.; Talele, T.T. 3D-QSAR studies on malonyl coenzyme A decarboxylase inhibitors (2007), Bioorg. Med. Chem., 15, 4470-4481.
[Wallace 2007] Wallace, D.M.; Haramura, M.; Cheng, J.F.; Arrhenius, T.; Nadzan, A.M. Novel trifluoroacetophenone derivatives as malonyl-CoA decarboxylase inhibitors (2007), Bioorg. Med. Chem. Lett., 17, 1127-1130.
[Cheng 2006a] Cheng, J.F.; Chen, M.; Wallace, D.; Tith, S.; Haramura, M.; Liu, B.; Mak, C.C.; Arrhenius, T.; Reily, S.; Brown, S.; Thorn, V.; Harmon, C.; Barr, R.; Dyck, J.R.; Lopaschuk, G.D.; Nadzan, A.M. Synthesis and structure-activity relationship of small-molecule malonyl coenzyme A decarboxylase inhibitors (2006), J. Med. Chem., 49, 1517-1525.
[Cheng 2006b] Cheng, J.F.; Huang, Y.; Penuliar, R.; Nishimoto, M.; Liu, L.; Arrhenius, T.; Yang, G.; Oleary, E.; Barbosa, M.; Barr, R.; Dyck, J.R.; Lopaschuk, G.D.; Nadzan, A.M. Discovery of potent and orally available malonyl-CoA decarboxylase inhibitors as cardioprotective agents (2006), J. Med. Chem., 49, 4055-4058.
[Lo 2008] Lo, M.C.; Wang, M.; Kim, K.W.; Busby, J.; Yamane, H.; Zondlo, J.; Yuan, C.; Young, S.W.; Xiao, S.H. A highly sensitive high-throughput luminescence assay for malonyl-CoA decarboxylase (2008), Anal. Biochem., 376, 122-130.
[Saggerson 2008] Saggerson, D. Malonyl-CoA, a key signaling molecule in mammalian cells (2008), Annu. Rev. Nutr., 28, 253-272.
[Koves 2008] Koves, T.R.; Ussher, J.R.; Noland, R.C.; Slentz, D.; Mosedale, M.; Ilkayeva, O.; Bain, J.; Stevens, R.; Dyck, J.R.; Newgard, C.B.; Lopaschuk, G.D.; Muoio, D.M. Mitochondrial overload and incomplete fatty acid oxidation contribute to skeletal muscle insulin resistance (2008), Cell Metab., 7, 45-56.
[Lane 2008] Lane, M.D.; Wolfgang, M.; Cha, S.; Dai, Y. Regulation of food intake and energy expenditure by hypothalamic malonyl-CoA (2008), Int. J. Obes., 32, S49-S54.
[Zhou 2009] Zhou, W.; Tu, Y.; Simpson, P.J.; Kuhajda, F.P. Malonyl-CoA decarboxylase inhibition is selectively cytotoxic to human breast cancer cells (2009), Oncogene, 28, 2979-2987.
[Robbel 2011] Robbel, L.; Helmetag, V.; Knappe, T.A.; Marahiel, M.A. Consecutive enzymatic modification of ornithine generates the hydroxamate moieties of the siderophore erythrochelin (2011), Biochemistry, 50, 6073-6080.
[Tang 2010] Tang, H.; Yan, Y.; Feng, Z.; de Jesus, R.K.; Yang, L.; Levorse, D.A.; Owens, K.A.; Akiyama, T.E.; Bergeron, R.; Castriota, G.A.; Doebber, T.W.; Ellsworth, K.P.; Lassman, M.E.; Li, C.; Wu, M.S.; Zhang, B.B.; Chapman, K.T.; Mills, S.G.; Berger, J.P.; Pasternak, A. Design and synthesis of a new class of malonyl-CoA decarboxylase inhibitors with anti-obesity and anti-diabetic activities (2010), Bioorg. Med. Chem. Lett., 20, 6088-6092.
[Samokhvalov 2012] Samokhvalov, V.; Ussher, J.R.; Fillmore, N.; Armstrong, I.K.; Keung, W.; Moroz, D.; Lopaschuk, D.G.; Seubert, J.; Lopaschuk, G.D. Inhibition of malonyl-CoA decarboxylase reduces the inflammatory response associated with insulin resistance (2012), Am. J. Physiol. Endocrinol. Metab., 303, E1459-E1468.
[Polinati 2015] Polinati, P.P.; Valanne, L.; Tyni, T. Malonyl-CoA decarboxylase deficiency: long-term follow-up of a patient new clinical features and novel mutations (2015), Brain Dev., 37, 107-113.
[Aparicio 2013] Aparicio, D.; Perez-Luque, R.; Carpena, X.; Diaz, M.; Ferrer, J.C.; Loewen, P.C.; Fita, I. Structural asymmetry and disulfide bridges among subunits modulate the activity of human malonyl-CoA decarboxylase (2013), J. Biol. Chem., 288, 11907-11919.
[Froese 2013] Froese, D.S.; Forouhar, F.; Tran, T.H.; Vollmar, M.; Kim, Y.S.; Lew, S.; Neely, H.; Seetharaman, J.; Shen, Y.; Xiao, R.; Acton, T.B.; Everett, J.K.; Cannone, G.; Puranik, S.; Savitsky, P.; Krojer, T.; Pilka, E.S.; Kiyani, W.; Lee, W.H.; Marsden, B.D.; von Delft, F.; Allerston, C.K.; Spagnolo, L.; Gileadi, O.; , M. Crystal structures of malonyl-coenzyme A decarboxylase provide insights into its catalytic mechanism and disease-causing mutations (2013), Structure, 21, 1182-1192.
[Rodriguez 2014] Rodriguez, S.; Ellis, J.M.; Wolfgang, M.J. Chemical-genetic induction of malonyl-CoA decarboxylase in skeletal muscle (2014), BMC Biochem., 15, 20 .
[Wu 2014] Wu, H.; Zhu, Q.; Cai, M.; Tong, X.; Liu, D.; Huang, J.; Yang, G.; Jiang, Y. Effect of inhibiting malonyl-CoA decarboxylase on cardiac remodeling after myocardial infarction in rats (2014), Cardiology, 127, 236-244 .
[Ussher 2016] Ussher, J.R.; Fillmore, N.; Keung, W.; Zhang, L.; Mori, J.; Sidhu, V.K.; Fukushima, A.; Gopal, K.; Lopaschuk, D.G.; Wagg, C.S.; Jaswal, J.S.; Dyck, J.R.; Lopaschuk, G.D. Genetic and pharmacological inhibition of malonyl CoA decarboxylase does not exacerbate age-related insulin resistance in mice (2016), Diabetes, 65, 1883-1891 .
[Jagdale 2017] Jagdale, D.; Ramaa, C. Design, synthesis and in vitro evaluation of some small molecules malonyl CoA decarboxylase inhibitors containing pyrazoline scaffold and study of their binding interactions with malonyl CoA decarboxylase via preliminary docking simulation (2017), Med. Chem. Res., 26, 2127-2140 .
[Ling 2016] Ling, B.; Liu, Y.; Li, X.; Wang, Z.; Bi, S. Identification of the active site of human mitochondrial malonyl-coenzyme A decarboxylase A combined computational study (2016), Proteins, 84, 792-802 .